Organism: Canis lupus familiaris
Source: CORUM 5.0

Subunits:
- DAD1
- DDOST
- KRTCAP2
- OSTC
- RPN1
- RPN2
- SEC61A1
- SEC61B
- SSR1
- SSR3
- STT3A

Complex: Oligosaccharyltransferase OSTC-III